Curated chemical-gene interactions, Comparative Toxicogenomics Database
Organism: Homo sapiens

Effects on cell and tissue processes:
- 2-methyl-2H-pyrazole-3-carboxylic acid (2-methyl-4-o-tolylazophenyl)amide inhibits the reaction [[Benzo(a)pyrene results in increased abundance of the compound] which results in increased cellular response to DNA damage stimulus], in Lung, Cell Line, Transformed (PMID 29545172)
- alpha-naphthoflavone inhibits the reaction [[Benzo(a)pyrene results in increased abundance of the compound] which results in increased cellular response to DNA damage stimulus], in Lung, Cell Line, Transformed (PMID 29545172)
- [Benzo(a)pyrene results in increased abundance of the compound] which results in increased cellular response to DNA damage stimulus, in Lung, Cell Line, Transformed (PMID 29545172)
- U 0126 inhibits the reaction [[Benzo(a)pyrene results in increased abundance of the compound] which results in increased cellular response to DNA damage stimulus], in Lung, Cell Line, Transformed (PMID 29545172)
- [benzo(a)pyrene diolepoxide I results in increased DNA modification] which results in increased abundance of the compound, in Foreskin, Fibroblasts, Cell Line (PMID 27694624)
- [benzo(a)pyrene diolepoxide I results in increased positive regulation of response to DNA damage stimulus] inhibits the reaction [[benzo(a)pyrene diolepoxide I results in increased DNA modification] which results in increased abundance of the compound], in Foreskin, Fibroblasts, Cell Line (PMID 27694624)
- DDB2 protein promotes the reaction [[benzo(a)pyrene diolepoxide I results in increased positive regulation of response to DNA damage stimulus] inhibits the reaction [[benzo(a)pyrene diolepoxide I results in increased DNA modification] which results in increased abundance of the compound]], in Foreskin, Fibroblasts, Cell Line (PMID 27694624)
- [benzo(a)pyrene diolepoxide I results in increased nucleotide-excision repair] which results in decreased abundance of the compound, in Foreskin, Fibroblasts, Cell Line (PMID 27694624)
- DDB2 protein promotes the reaction [[benzo(a)pyrene diolepoxide I results in increased nucleotide-excision repair] which results in decreased abundance of the compound], in Foreskin, Fibroblasts, Cell Line (PMID 27694624)

Compound: benzo(a)pyrene 7,8-diol-9,10-epoxide-N2-deoxyguanosine (MeSH C418058)
